Operon: fumAC
Species: Escherichia coli K-12 MG1655
Database: RegulonDB 14.5
Location: 1685185-1688377, reverse strand
Promoter sequences: the transcription start is the capital letter

Genes in order:
1. fumA (b1612): fumarase A
2. fumC (b1611): fumarase C

Transcription units:
- fumC, from promoter fumCp1 (sigma70), start -66 from fumC, sequence gggcggtttttttacatggcacgaaagaccaaacatttgttatcaaatggtaaataataaGtgagctaaaagttgcttaac; activated by Rob. Weak evidence.
- fumA, fumC, from promoter fumAp (sigma70), start -63 from fumA, sequence caaaaagtcgtactagtctcagtttttgttaaaaaagtgtgtaggatattgttactcgctTttaacagggcaacggaacac; activated by CRP-cyclic-AMP; repressed by FNR, ArcA-phosphorylated. Weak evidence, PMID 7592392, 31734389.
- fumA, from promoter fumAp (sigma70), start -63 from fumA, sequence caaaaagtcgtactagtctcagtttttgttaaaaaagtgtgtaggatattgttactcgctTttaacagggcaacggaacac; activated by CRP-cyclic-AMP; repressed by FNR, ArcA-phosphorylated, RyhB; ends at a mapped terminator. Strong evidence, PMID 6328431, 6397402, 3282546, 7592392, 8000525, 22752906.
- fumC, from promoter fumCp2 (sigma38), start -121 from fumC, sequence cagatacaactcacacaatgcacccgctgtgtgaaataaacagagccgcccttcggggcgGtttttttacatggcacgaaa; activated by CRP-cyclic-AMP, SoxR, MarA, SoxS; repressed by FNR, [2Fe-2S] cluster, ArcA-phosphorylated. Unrated evidence, PMID 3282546, 7592392, 8000525, 12889026, 21272324.
